MNXR169978: reaction in the MetaNetX namespace

Reaction: 4-demethylwyosine(37) in tRNA(Phe) (MNXM1089944) + S-adenosyl-L-methionine (MNXM1363767) = isowyosine(37) in tRNA(Phe) (MNXM1090650) + S-adenosyl-L-homocysteine (MNXM1102167)
Not balanced or not checked.

The same reaction in each source database:
- Rhea 53056: 4-demethylwyosine(37) in tRNA(Phe) + S-adenosyl-L-methionine = isowyosine(37) in tRNA(Phe) + S-adenosyl-L-homocysteine + H(+)
